Curated chemical-gene interactions, Comparative Toxicogenomics Database
Organism: Lepomis macrochirus

Effects on cell and tissue processes:
- [graphene oxide results in increased cellular response to DNA damage stimulus] which results in increased abundance of the compound, in Blood Vessels, Cell Line (PMID 29171043)

Compound: 8-Hydroxy-2'-Deoxyguanosine (MeSH D000080242)
